LPS lipid A biosynthesis in Pseudomonas savastanoi pv. phaseolicola (strain 1448A / Race 6) (Pseudomonas syringae pv. phaseolicola (strain 1448A / Race 6))

Class: Bacterial outer membrane biogenesis

Member: Bifunctional protein GlmU, gene glmU (PSPPH_5205), UniProt Q48BG7, EC 2.7.7.23, 2.3.1.157
  alpha-D-glucosamine 1-phosphate + acetyl-CoA = N-acetyl-alpha-D-glucosamine 1-phosphate + CoA + H(+) [RHEA:13725]
  N-acetyl-alpha-D-glucosamine 1-phosphate + UTP + H(+) = UDP-N-acetyl-alpha-D-glucosamine + diphosphate [RHEA:13509]
  Cofactors: Mg(2+)
  Location: Cytoplasm
  Evidence for the pathway: by sequence model
Member: Lipid-A-disaccharide synthase, gene lpxB (PSPPH_3827), UniProt Q48F72, EC 2.4.1.182
  a lipid X + a UDP-2-N,3-O-bis[(3R)-3-hydroxyacyl]-alpha-D-glucosamine = a lipid A disaccharide + UDP + H(+) [RHEA:67828]
  Evidence for the pathway: by sequence model
Member: UDP-3-O-acylglucosamine N-acyltransferase, gene lpxD (PSPPH_3830), UniProt Q48F69, EC 2.3.1.191
  a UDP-3-O-[(3R)-3-hydroxyacyl]-alpha-D-glucosamine + a (3R)-hydroxyacyl-[ACP] = a UDP-2-N,3-O-bis[(3R)-3-hydroxyacyl]-alpha-D-glucosamine + holo-[ACP] + H(+) [RHEA:53836]
  Evidence for the pathway: by sequence model
